Pathway figure: Synaptic Encoding of Fear Extinction in mPFC-amygdala Circuits
Paper: Synaptic Encoding of Fear Extinction in mPFC-amygdala Circuits. Jun-Hyeong Cho, et al. Neuron. ;80(6):10.1016/j.neuron.2013.09.025. PMC3872173, F8

Caption: Modulatory Roles of the mPFC-Amygdala Pathways in Fear Extinction After fear extinction, excitatory synaptic efficacy in the mPFC projections to principal neurons in the BLA (BLA/PN) decreases (1), resulting in a reduced balance between excitation and inhibition in this pathway. Projections from the mPFC also activate local GABAergic interneurons (BLA/IN, 2), which, in turn, induce heterosynaptic inhibition of the AC-BLA pathway, an auditory CS input. Synaptic efficacy in direct mPFC inputs to intercalated neurons remains unchanged following extinction training (3). Therefore, increased activity of the mPFC during recall of extinction memory (; ) would induce more efficient heterosynaptic inhibition in the AC-BLA pathway and more frequent activation of ITC neurons, resulting in robust inhibitory responses in the CeA (specifically, CeM), the output nucleus of the amygdala. Through these mechanisms, the mPFC could attenuate the spiking output of the amygdala during the CS presentation, thus suppressing the conditioned fear response after fear extinction.
